Kinetic measurements of one enzymatic reaction
Escherichia coli: enzyme, panE (P0A9J4). Source: Crystal structure of Escherichia coli ketopantoate reductase in a ternary complex with NADP+ and pantoate bound: substrate recognition, conformational change, and cooperativity (PMID 17229734).
  forward direction; Kd(NADPH) 1.4e-06 ± 6e-07 M

Reaction: NADPH + KPR-(R)-Pantoate complex <-> KPR-NADPH-(R)-Pantoate complex (SABIO-RK)